TRNA-queuosine biosynthesis in Francisella tularensis subsp. holarctica (strain OSU18)

Class: tRNA modification

Member: S-adenosylmethionine:tRNA ribosyltransferase-isomerase, gene queA (FTH_0731), UniProt Q0BMK6, EC 2.4.99.17
  7-aminomethyl-7-carbaguanosine(34) in tRNA + S-adenosyl-L-methionine = epoxyqueuosine(34) in tRNA + adenine + L-methionine + 2 H(+) [RHEA:32155]
  Location: Cytoplasm
  Function: Transfers and isomerizes the ribose moiety from AdoMet to the 7-aminomethyl group of 7-deazaguanine (preQ1-tRNA) to give epoxyqueuosine (oQ-tRNA).
  Evidence for the pathway: by sequence model
Member: Queuine tRNA-ribosyltransferase, gene tgt (FTH_0831), UniProt Q0BMC7, EC 2.4.2.29
  7-aminomethyl-7-carbaguanine + guanosine(34) in tRNA = 7-aminomethyl-7-carbaguanosine(34) in tRNA + guanine [RHEA:24104]
  Cofactors: Zn(2+)
  Evidence for the pathway: by sequence model
